Transcriptional Responses of In Vivo Praziquantel Exposure in Schistosomes Identifies a Functional Role for Calcium Signalling Pathway Member CamKII
Transcriptional Responses of In Vivo Praziquantel Exposure in Schistosomes Identifies a Functional Role for Calcium Signalling Pathway Member CamKII. Hong You, et al. PLoS Pathog. 2013 Mar;9(3):e1003254. PMC3610926, Figure 2

CamKII is marked with a yellow star.

Possible Homo sapiens genes, matched automatically to the figure's text: MCU, PLN, CAV1, CAV2, CAV3, BCR, CD38
